beta-amyrin 28-monooxygenase
Rhea reaction RHEA:43068

Enzyme classification: EC 1.14.14.126, beta-amyrin 28-monooxygenase
Equation: beta-amyrin + 3 reduced [NADPH--hemoprotein reductase] + 3 O2 = oleanolate + 3 oxidized [NADPH--hemoprotein reductase] + 4 H2O + 4 H(+)
Participants:
- beta-amyrin [β-amyrin]: CHEBI:10352; formula C30H50O, charge 0; SMILES CC1(C)CC[C@]2(C)CC[C@]3(C)C(=CC[C@@H]4[C@@]5(C)CC[C@H](O)C(C)(C)[C@@H]5CC[C@]43C)[C@@H]2C1
- 3 x reduced [NADPH--hemoprotein reductase]: GENERIC:11964; reactive part FMNH2 (CHEBI:57618)
- 3 x O2 [dioxygen]: CHEBI:15379; formula O2, charge 0; SMILES O=O
- oleanolate: CHEBI:82828; formula C30H47O3, charge -1; SMILES CC1(C)CC[C@]2(C(=O)[O-])CC[C@]3(C)C(=CC[C@@H]4[C@@]5(C)CC[C@H](O)C(C)(C)[C@@H]5CC[C@]43C)[C@@H]2C1
- 3 x oxidized [NADPH--hemoprotein reductase]: GENERIC:11965; reactive part FMN (CHEBI:58210)
- 4 x H2O [water]: CHEBI:15377; formula H2O, charge 0; SMILES O
- 4 x H(+) [hydron]: CHEBI:15378; formula H, charge 1; SMILES [H+]
Reaction SMILES (left to right): [H][C@]12CC=C3[C@]4([H])CC(C)(C)CC[C@]4(C)CC[C@@]3(C)[C@]1(C)CC[C@@]1([H])C(C)(C)[C@@H](O)CC[C@]21C.CC1=C(C)C=C2C(=C1)NC1=C(NC(=O)NC1=O)N2C[C@H](O)[C@H](O)[C@H](O)COP(=O)([O-])[O-].CC1=C(C)C=C2C(=C1)NC1=C(NC(=O)NC1=O)N2C[C@H](O)[C@H](O)[C@H](O)COP(=O)([O-])[O-].CC1=C(C)C=C2C(=C1)NC1=C(NC(=O)NC1=O)N2C[C@H](O)[C@H](O)[C@H](O)COP(=O)([O-])[O-].O=O.O=O.O=O>>[H][C@]12CC=C3[C@]4([H])CC(C)(C)CC[C@]4(C(=O)[O-])CC[C@@]3(C)[C@]1(C)CC[C@@]1([H])C(C)(C)[C@@H](O)CC[C@]21C.CC1=C(C)C=C2C(=C1)/N=C1/C(=O)[N-]C(=O)N=C1N2C[C@H](O)[C@H](O)[C@H](O)COP(=O)([O-])[O-].CC1=C(C)C=C2C(=C1)/N=C1/C(=O)[N-]C(=O)N=C1N2C[C@H](O)[C@H](O)[C@H](O)COP(=O)([O-])[O-].CC1=C(C)C=C2C(=C1)/N=C1/C(=O)[N-]C(=O)N=C1N2C[C@H](O)[C@H](O)[C@H](O)COP(=O)([O-])[O-].[H]O[H].[H]O[H].[H]O[H].[H]O[H].[H+].[H+].[H+].[H+]
Status: approved, chemically balanced.
Gene Ontology function: GO:0102373 beta-amyrin 28-monooxygenase activity
Cross-references: MetaCyc RXN-13509; KEGG R10924
Comment: Multi-step reaction: RHEA:43072 + RHEA:43076 + RHEA:43080

Enzymes curated in Swiss-Prot (10 proteins, 7 organisms):
- Barbarea vulgaris (Yellow rocket) (Erysimum barbarea): CYP716A81, Beta-amyrin 28-monooxygenase (A0A0U2U8U5; physiological direction left-to-right; experimental; PMID:26333142, PMID:29603041)
- Kalopanax septemlobus (Castor aralia) (Acanthopanax septemlobus): CYP716A94, Beta-amyrin 28-monooxygenase (A0A0S2II38; physiological direction left-to-right; experimental; PMID:29186583)
- Medicago truncatula (Barrel medic) (Medicago tribuloides): CYP716A12, Beta-amyrin 28-monooxygenase (Q2MJ20; experimental; PMID:21821776, PMID:22039103, PMID:23378447)
- Panax ginseng (Korean ginseng): CYP716A52v2, Beta-amyrin 28-monooxygenase (I7C6E8; experimental; PMID:24092881)
- Saponaria officinalis (Common soapwort) (Lychnis saponaria): CYP716A379, Beta-amyrin 28-monooxygenase CYP716A379 (A0AAW1JA93; physiological direction left-to-right; experimental; PMID:39043959); CYP716A378, Beta-amyrin 28-monooxygenase CYP716A378 (A0AAW1NEA3; physiological direction left-to-right; experimental; PMID:39043959)
- Solanum lycopersicum (Tomato) (Lycopersicon esculentum): CYP716A44, Beta-amyrin 28-monooxygenase (A0A3Q7HBJ5; physiological direction left-to-right; experimental; PMID:28194155); CYP716A46, Beta-amyrin 28-monooxygenase (K4CEE8; physiological direction left-to-right; experimental; PMID:28194155)
- Vitis vinifera (Grape): CYP716A17, Beta-amyrin 28-monooxygenase (A5BFI4; experimental; PMID:22039103); CYP716A15, Beta-amyrin 28-monooxygenase (F6H9N6; experimental; PMID:22039103)

Literature: PMID:36952412, PMID:24092881, PMID:39043959, PMID:22039103
